A biochemical reaction

Equation
5-Methyl-5,6,7,8-tetrahydromethanopterin + Coenzyme M + 2 Sodium cation(side 1) <=> 5,6,7,8-Tetrahydromethanopterin + 2-(Methylthio)ethanesulfonate + 2 Sodium cation(side 2)

Compounds
* 5,6,7,8-Tetrahydromethanopterin (C01217, C30H45N6O16P)
* Sodium cation (C01330, Na)
* Coenzyme M (C03576, C2H6O3S2)
* 2-(Methylthio)ethanesulfonate (C03920, C3H8O3S2)
* 5-Methyl-5,6,7,8-tetrahydromethanopterin (C04488, C31H47N6O16P)

Substrate-product pairs
* Coenzyme M / 2-(Methylthio)ethanesulfonate (RC00035)
* 5,6,7,8-Tetrahydromethanopterin / 5-Methyl-5,6,7,8-tetrahydromethanopterin (RC00113)
* 2-(Methylthio)ethanesulfonate / 5-Methyl-5,6,7,8-tetrahydromethanopterin (RC02892)

Pathways
* Methane metabolism (map00680)
* Metabolic pathways (map01100)
* Microbial metabolism in diverse environments (map01120)
* Carbon metabolism (map01200)

Modules
* Methanogenesis, acetate => methane (M00357)
* Methanogenesis, CO2 => methane (M00567)

This reaction is 5-methyl-5,6,7,8-tetrahydromethanopterin:2-mercaptoethanesulfonate 2-methyltransferas.
KEGG reaction R04347

Enzymes
* tetrahydromethanopterin S-methyltransferase (EC 7.2.1.4)

Orthologs
* tetrahydromethanopterin S-methyltransferase subunit A (mtrA, K00577)
* tetrahydromethanopterin S-methyltransferase subunit B (mtrB, K00578)
* tetrahydromethanopterin S-methyltransferase subunit C (mtrC, K00579)
* tetrahydromethanopterin S-methyltransferase subunit D (mtrD, K00580)
* tetrahydromethanopterin S-methyltransferase subunit E (mtrE, K00581)
* tetrahydromethanopterin S-methyltransferase subunit F (mtrF, K00582)
* tetrahydromethanopterin S-methyltransferase subunit G (mtrG, K00583)
* tetrahydromethanopterin S-methyltransferase subunit H (mtrH, K00584)
